E2FC regulon
Arabidopsis thaliana, ATRM (Arabidopsis Transcriptional Regulatory Map)

Regulator gene: AT1G47870, winged-helix DNA-binding transcription factor family protein

Repressed targets (1):
- EXP3 (AT2G37640), Barwin-like endoglucanases superfamily protein: PMID 16920782
